L-arginine degradation III (arginine decarboxylase/agmatinase pathway)

2 reactions in ModelSEED biochemistry, ordered through shared intermediates.

1. L-arginine carboxy-lyase (agmatine-forming) (rxn00405): L-Arginine + H+ => CO2 + Agmatine. EC 4.1.1.19
2. Agmatine amidinohydrolase (rxn00858): H2O + Agmatine => Urea + Putrescine. EC 3.5.3.11

Classes: Putrescine Biosynthesis; L-arginine Degradation; Amine and Polyamine Biosynthesis; Proteinogenic Amino Acid Degradation; Amino Acid Degradation; Degradation/Utilization/Assimilation

Contained in: putrescine biosynthesis IV; superpathway of polyamine biosynthesis I; superpathway of L-arginine, putrescine, and 4-aminobutanoate degradation; superpathway of arginine and polyamine biosynthesis; superpathway of L-arginine and L-ornithine degradation

Contains: arginine dependent acid resistance